Pathway: nitrate reduction (assimilation)
Organism: Pectobacterium carotovorum subsp. carotovorum (strain PC1)

Class: Nitrogen metabolism

Member: Cytochrome c-552, gene nrfA (PC1_2432), UniProt C6DK80, EC 1.7.2.2
  6 Fe(III)-[cytochrome c] + NH4(+) + 2 H2O = 6 Fe(II)-[cytochrome c] + nitrite + 8 H(+) [RHEA:13089]
  Cofactors: Ca(2+), heme c
  Location: Periplasm
  Function: Catalyzes the reduction of nitrite to ammonia, consuming six electrons in the process.
  Evidence for the pathway: by sequence model
